# Geissospermine
KEGG compound C09200

## Properties
- Formula: C40H48N4O3
- Exact mass: 632.3726
- Mol weight: 632.8341

## Cross-references
- CAS: 427-01-0
- PubChem: 11391
- ChEBI: 27776
- KNApSAcK: C00001732
- 3DMET: B02761
- NIKKAJI: J11.382D
